MNXR163698: L-cysteine-S-conjugate thiol-lyase (deaminating; 2-aminoprop-2-enoate-forming)

Reaction: pyruvate + a thiol + NH4(+) = L-Cysteine-S-conjugate + H2O
Not balanced or not checked.
Compounds:
- pyruvate (MNXM23; chebi:15361), C3H3O3, charge -1, SMILES CC(=O)C(=O)[O-]
- a thiol (MNXM54; chebi:29256), H4S*, charge 0, SMILES [H]S[*]([H])([H])[H]
- NH4(+) (MNXM729302; chebi:28938), H4N, charge 1, SMILES [H][N+]([H])([H])[H]
- L-Cysteine-S-conjugate (MNXM726962; keggC:C02882), C3H6NO2S*, charge 0, SMILES [*]SC[C@H](N)C(=O)O
- H2O (WATER; mnx:WATER), H2O, charge 0, SMILES [H]O[H]
EC numbers: 4.4.1.13 (cysteine-S-conjugate beta-lyase)

The same reaction in each source database:
- KEGG R12188 (L-cysteine-S-conjugate thiol-lyase (deaminating; 2-aminoprop-2-enoate-forming)): L-Cysteine-S-conjugate + H2O <=> Thiol + Ammonia + Pyruvate
